Type: complex
Organism: Homo sapiens

Targets:
1. [this complex] up-regulates Protein_ubiquitination (phenotype) (indirect). PMID 34199813

Regulator: Ub:RBR_E3
Identifier: SIGNOR-C520
Members: RBR E3 ligase, Ubiquitin